Differentially expressed genes related to BMP signalling at day 0 to 3 of arthritis in comparison to non-induced controls
Kinetics of gene expression and bone remodelling in the clinical phase of collagen-induced arthritis. Katja CM Denninger, et al. Arthritis Res Ther. 2015;17(1):43. PMC4391727, F5

Differentially expressed genes related to BMP signalling at day 0 to 3 of arthritis in comparison to non-induced controls. Regulation of genes is indicated by colour and colour intensity (red = upregulated, green = downregulated). (A) Network of BMP related genes in general. (B) Functional pathway of BMP signalling. BMP, bone morphogenetic protein.

Text mining of the figure suggests these Homo sapiens genes: BMP3, RUNX2, CHRD, FST, BMP4, BMP7, EMP2, BMPR2, SMAD4, SMAD2
Text mining of the figure suggests these Mus musculus genes: Bmp3, Runx2, Tex3, Chrd, Fst, Bmp4, Bmp7, Emp2, Bmpr2, Smad4, Smad2
